Regulon: BlaI regulon
Organism: Staphylococcus haemolyticus JCSC1435
Source: RegPrecise 3
Regulator type: Transcription factor
Regulation mode: repressor
Size: 3 genes in 2 operons
Method: comparative genomics reconstruction; positions are relative to the first gene's start codon
Biological process: Beta-lactam resistance
Effector: BlaR, sensor histidine kinase (beta-lactam antibiotics)
Regulator family: MarR
Regulator locus tag: SH1762
Regulog: BlaI - Staphylococcaceae

Regulated operons:
- blaZ. Sites: ATATTACAATTGTAATAT at -62 (score 7); AAATTACAACTGTAATAT at -31 (score 6.7). Genes: blaZ (SH1764): beta-lactamase.
- blaR1-blaI. Sites: ATATTACAGTTGTAATTT at -93 (score 6.7); ATATTACAATTGTAATAT at -62 (score 7). Genes: blaR1 (SH1763): bla regulator protein blaR1; blaI (SH1762): beta-lactamase repressor.
